Blood Glucose (part 1 of 3)
Mus musculus, Comparative Toxicogenomics Database, MeSH D001786

Blood Glucose results in increased cleavage of protein:
- Casp3, Casp8 (PMID 22425406)

Blood Glucose results in increased secretion of protein:
- Gcg (PMID 29070885)

Blood Glucose affects the secretion of protein:
- Ins1 (PMID 22355640)

Blood Glucose results in increased expression of mRNA:
- Nos2 (PMID 22425406)

Blood Glucose results in increased expression of protein:
- Nos2 (PMID 22425406)

Interactions in context:
- [N-(oxo-5,6-dihydrophenanthridin-2-yl)-N,N-dimethylacetamide hydrochloride co-treated with [Oxygen deficiency co-treated with Blood Glucose deficiency]] results in increased expression of ADAMTS1 mRNA (PMID 19640911)
- alpha-Tocopherol inhibits the reaction [[Streptozocin results in increased abundance of Blood Glucose] which results in decreased expression of ALAD protein] (PMID 7728901)
- [Streptozocin results in increased abundance of Blood Glucose] which results in decreased expression of ALAD protein (PMID 7728901)
- epigallocatechin gallate inhibits the reaction [[Oxygen deficiency co-treated with Blood Glucose deficiency] results in increased expression of BECN1 protein] (PMID 34740634)
- Octreotide inhibits the reaction [[[Oxygen deficiency co-treated with Blood Glucose deficiency] co-treated with [Oxygen co-treated with Blood Glucose]] results in decreased expression of BECN1 protein] (PMID 35307376)
- [[Oxygen deficiency co-treated with Blood Glucose deficiency] co-treated with [Oxygen co-treated with Blood Glucose]] results in decreased expression of BECN1 protein (PMID 35307376)
- [Oxygen deficiency co-treated with Blood Glucose deficiency] results in increased expression of BECN1 protein (PMID 34740634)
- SNHG12 mRNA promotes the reaction [Octreotide inhibits the reaction [[[Oxygen deficiency co-treated with Blood Glucose deficiency] co-treated with [Oxygen co-treated with Blood Glucose]] results in decreased expression of BECN1 mRNA]] (PMID 35307376)
- [N-(oxo-5,6-dihydrophenanthridin-2-yl)-N,N-dimethylacetamide hydrochloride co-treated with [Oxygen deficiency co-treated with Blood Glucose deficiency]] results in increased expression of C1QB mRNA (PMID 19640911)
- Octreotide inhibits the reaction [[[Oxygen deficiency co-treated with Blood Glucose deficiency] co-treated with [Oxygen co-treated with Blood Glucose]] results in increased cleavage of CASP3 protein] (PMID 35307376)
- [[Oxygen deficiency co-treated with Blood Glucose deficiency] co-treated with [Oxygen co-treated with Blood Glucose]] results in increased cleavage of CASP3 protein (PMID 35307376)
- SNHG12 mRNA promotes the reaction [Octreotide inhibits the reaction [[[Oxygen deficiency co-treated with Blood Glucose deficiency] co-treated with [Oxygen co-treated with Blood Glucose]] results in increased cleavage of CASP3 protein]] (PMID 35307376)
- CBS gene mutant form results in increased susceptibility to [Blood Glucose deficiency co-treated with Oxygen deficiency] (PMID 31283913)
- [CBS gene mutant form results in increased susceptibility to [Blood Glucose deficiency co-treated with Oxygen deficiency]] which results in increased acetylation of RELA protein (PMID 31283913)
- [CBS gene mutant form results in increased susceptibility to [Blood Glucose deficiency co-treated with Oxygen deficiency]] which results in increased expression of IL1B protein (PMID 31283913)
- [CBS gene mutant form results in increased susceptibility to [Blood Glucose deficiency co-treated with Oxygen deficiency]] which results in increased expression of IL6 protein (PMID 31283913)
- [CBS gene mutant form results in increased susceptibility to [Blood Glucose deficiency co-treated with Oxygen deficiency]] which results in increased expression of TNF protein (PMID 31283913)
- [Oxygen deficiency co-treated with Blood Glucose deficiency] results in increased expression of CCN1 mRNA (PMID 19640911)
- [N-(oxo-5,6-dihydrophenanthridin-2-yl)-N,N-dimethylacetamide hydrochloride co-treated with [Oxygen deficiency co-treated with Blood Glucose deficiency]] results in increased expression of CD44 mRNA (PMID 19640911)
- [Oxygen deficiency co-treated with Blood Glucose deficiency] results in increased expression of CD68 mRNA (PMID 19640911)
- [Oxygen deficiency co-treated with Blood Glucose deficiency] results in increased degradation of CDH5 protein (PMID 23876515)
- [Oxygen deficiency co-treated with Blood Glucose deficiency] results in increased expression of CEBPD mRNA (PMID 19640911)
- [Oxygen deficiency co-treated with Blood Glucose deficiency] results in increased degradation of CLDN5 protein (PMID 23876515)
- N-(oxo-5,6-dihydrophenanthridin-2-yl)-N,N-dimethylacetamide hydrochloride inhibits the reaction [[Oxygen deficiency co-treated with Blood Glucose deficiency] results in increased expression of CXCL1 protein] (PMID 15696051)
- [Oxygen deficiency co-treated with Blood Glucose deficiency] results in increased expression of CXCL1 protein (PMID 15696051)
- PARP1 gene mutant form inhibits the reaction [[Oxygen deficiency co-treated with Blood Glucose deficiency] results in increased expression of CXCL1 protein] (PMID 15696051)
- [Blood Glucose deficiency co-treated with Oxygen deficiency] results in increased expression of DNM1L protein (PMID 28477916)
- genipin inhibits the reaction [[Blood Glucose deficiency co-treated with Oxygen deficiency] results in increased expression of DNM1L protein] (PMID 28477916)
- epigallocatechin gallate inhibits the reaction [[Oxygen deficiency co-treated with Blood Glucose deficiency] results in decreased expression of DUSP5 protein] (PMID 34740634)
- [Oxygen deficiency co-treated with Blood Glucose deficiency] results in decreased expression of DUSP5 protein (PMID 34740634)
- [Oxygen deficiency co-treated with Blood Glucose deficiency] results in increased expression of EMP1 mRNA (PMID 19640911)
- [Oxygen deficiency co-treated with Blood Glucose deficiency] results in increased abundance of [[FGB protein binds to FGG protein] binds to [FGB protein binds to FGG protein]] (PMID 16153449)
- FGF21 gene mutant form results in decreased abundance of Blood Glucose (PMID 28123933)
- [FGF21 gene mutant form results in increased susceptibility to Fructose] which results in decreased abundance of Blood Glucose (PMID 28123933)
- FGF21 protein affects the abundance of Blood Glucose (PMID 15902306)
- FGFR1 protein affects the abundance of Blood Glucose (PMID 11130726)
- [Oxygen deficiency co-treated with Blood Glucose deficiency] results in increased expression of FOS mRNA (PMID 19640911)
- [N-(oxo-5,6-dihydrophenanthridin-2-yl)-N,N-dimethylacetamide hydrochloride co-treated with [Oxygen deficiency co-treated with Blood Glucose deficiency]] results in increased expression of GADD45B mRNA (PMID 19640911)
- [GCG protein modified form binds to and results in increased activity of GLP1R protein] which results in decreased abundance of Blood Glucose (PMID 18669601)
- LINC01588 mRNA inhibits the reaction [[Oxygen deficiency co-treated with Blood Glucose deficiency] results in decreased expression of HNRNPL protein] (PMID 35258167)
- [Oxygen deficiency co-treated with Blood Glucose deficiency] results in decreased expression of HNRNPL protein (PMID 35258167)
- [Oxygen deficiency co-treated with Blood Glucose deficiency] results in increased expression of HSPA1B mRNA (PMID 19640911)
- N-(oxo-5,6-dihydrophenanthridin-2-yl)-N,N-dimethylacetamide hydrochloride inhibits the reaction [[Oxygen deficiency co-treated with Blood Glucose deficiency] results in increased expression of ICAM1 mRNA] (PMID 16865091)
- [Oxygen deficiency co-treated with Blood Glucose deficiency] results in increased expression of ICAM1 mRNA (PMID 16865091)
- [Oxygen deficiency co-treated with Blood Glucose deficiency] results in increased expression of IGFBP3 mRNA (PMID 19640911)
- [Blood Glucose deficiency co-treated with Oxygen deficiency] results in increased expression of IL10 protein (PMID 29560022)
- HU 308 promotes the reaction [[Blood Glucose deficiency co-treated with Oxygen deficiency] results in increased expression of IL10 protein] (PMID 29560022)
- iodopravadoline inhibits the reaction [peoniflorin promotes the reaction [[Blood Glucose deficiency co-treated with Oxygen deficiency] results in increased expression of IL10 protein]] (PMID 29560022)
- peoniflorin promotes the reaction [[Blood Glucose deficiency co-treated with Oxygen deficiency] results in increased expression of IL10 protein] (PMID 29560022)
- [Blood Glucose deficiency co-treated with Oxygen deficiency] results in increased expression of IL1B protein (PMID 28477916, 29560022, 31283913)
- genipin inhibits the reaction [[Blood Glucose deficiency co-treated with Oxygen deficiency] results in increased expression of IL1B protein] (PMID 28477916)
- HU 308 inhibits the reaction [[Blood Glucose deficiency co-treated with Oxygen deficiency] results in increased expression of IL1B protein] (PMID 29560022)
- iodopravadoline inhibits the reaction [peoniflorin inhibits the reaction [[Blood Glucose deficiency co-treated with Oxygen deficiency] results in increased expression of IL1B protein]] (PMID 29560022)
- N-(oxo-5,6-dihydrophenanthridin-2-yl)-N,N-dimethylacetamide hydrochloride promotes the reaction [[Oxygen deficiency co-treated with Blood Glucose deficiency] results in increased expression of IL1B protein] (PMID 16872633)
- [Oxygen deficiency co-treated with Blood Glucose deficiency] results in increased expression of IL1B protein (PMID 16872633)
- peoniflorin inhibits the reaction [[Blood Glucose deficiency co-treated with Oxygen deficiency] results in increased expression of IL1B protein] (PMID 29560022)
- sodium bisulfide inhibits the reaction [[Blood Glucose deficiency co-treated with Oxygen deficiency] results in increased expression of IL1B protein] (PMID 31283913)
- [Blood Glucose deficiency co-treated with Oxygen deficiency] results in increased expression of IL6 protein (PMID 28477916, 29560022, 31283913)
- genipin inhibits the reaction [[Blood Glucose deficiency co-treated with Oxygen deficiency] results in increased expression of IL6 protein] (PMID 28477916)
- HU 308 inhibits the reaction [[Blood Glucose deficiency co-treated with Oxygen deficiency] results in increased expression of IL6 protein] (PMID 29560022)
- iodopravadoline inhibits the reaction [peoniflorin inhibits the reaction [[Blood Glucose deficiency co-treated with Oxygen deficiency] results in increased expression of IL6 protein]] (PMID 29560022)
- LINC01588 mRNA inhibits the reaction [[Oxygen deficiency co-treated with Blood Glucose deficiency] results in increased secretion of IL6 protein] (PMID 35258167)
- N-(oxo-5,6-dihydrophenanthridin-2-yl)-N,N-dimethylacetamide hydrochloride inhibits the reaction [[Oxygen deficiency co-treated with Blood Glucose deficiency] results in increased expression of IL6 mRNA] (PMID 16865091)
- N-(oxo-5,6-dihydrophenanthridin-2-yl)-N,N-dimethylacetamide hydrochloride promotes the reaction [[Oxygen deficiency co-treated with Blood Glucose deficiency] results in increased expression of IL6 protein] (PMID 16872633)
- [Oxygen deficiency co-treated with Blood Glucose deficiency] results in increased expression of IL6 mRNA (PMID 16865091)
- [Oxygen deficiency co-treated with Blood Glucose deficiency] results in increased expression of IL6 protein (PMID 16872633)
- [Oxygen deficiency co-treated with Blood Glucose deficiency] results in increased secretion of IL6 protein (PMID 35258167)
- peoniflorin inhibits the reaction [[Blood Glucose deficiency co-treated with Oxygen deficiency] results in increased expression of IL6 protein] (PMID 29560022)
- sodium bisulfide inhibits the reaction [[Blood Glucose deficiency co-treated with Oxygen deficiency] results in increased expression of IL6 protein] (PMID 31283913)
- 8-(4-chlorophenylthio)guanosine 3',5'-cyclic monophosphorothioate inhibits the reaction [Sildenafil Citrate promotes the reaction [INS1 protein results in increased import of Blood Glucose]] (PMID 20471953)
- [BL 11282 analog results in increased secretion of INS1 protein] which results in decreased abundance of Blood Glucose (PMID 17723306)
- [BL 11282 results in increased secretion of INS1 protein] which results in decreased abundance of Blood Glucose (PMID 17723306)
- Estradiol inhibits the reaction [[Arsenic Trioxide co-treated with Estrogens deficiency] inhibits the reaction [INS1 protein results in decreased abundance of Blood Glucose]] (PMID 25859628)
- [Estrogens deficiency co-treated with Arsenic Trioxide] inhibits the reaction [INS1 protein results in decreased abundance of Blood Glucose] (PMID 25859628)
- RARRES2 protein affects the reaction [Blood Glucose affects the secretion of INS1 protein] (PMID 22355640)
- IPF1 protein affects the abundance of Blood Glucose (PMID 11130726)
- JAK2 gene mutant form results in decreased susceptibility to Blood Glucose (PMID 28100771)
- [N-(oxo-5,6-dihydrophenanthridin-2-yl)-N,N-dimethylacetamide hydrochloride co-treated with [Oxygen deficiency co-treated with Blood Glucose deficiency]] results in increased expression of LCN2 mRNA (PMID 19640911)
- Eucalyptol inhibits the reaction [LEP gene mutant form results in increased abundance of Blood Glucose] (PMID 31483951)
- LEP gene mutant form results in increased abundance of Blood Glucose (PMID 31483951)
- LEPR gene mutant form inhibits the reaction [sodium arsenite results in increased abundance of Blood Glucose] (PMID 25367288)
- LEPR gene mutant form results in increased abundance of Blood Glucose (PMID 25367288)
- [LEPR gene mutant form results in increased susceptibility to Dietary Fats] which results in increased abundance of Blood Glucose (PMID 35235096)
- sodium arsenite inhibits the reaction [LEPR gene mutant form results in increased abundance of Blood Glucose] (PMID 25367288)
- [Oxygen deficiency co-treated with Blood Glucose deficiency] results in increased expression of LGALS3 mRNA (PMID 19640911)
- [Oxygen deficiency co-treated with Blood Glucose deficiency] results in increased expression of LILRB4A mRNA (PMID 19640911)
- LINC01588 mRNA inhibits the reaction [[Oxygen deficiency co-treated with Blood Glucose deficiency] results in decreased expression of WWP2 protein] (PMID 35258167)
- LINC01588 mRNA inhibits the reaction [[Oxygen deficiency co-treated with Blood Glucose deficiency] results in increased expression of SEPTIN4 protein] (PMID 35258167)
- LINC01588 mRNA inhibits the reaction [[Oxygen deficiency co-treated with Blood Glucose deficiency] results in increased secretion of TNF protein] (PMID 35258167)
- [Oxygen deficiency co-treated with Blood Glucose deficiency] results in decreased expression of LINC01588 mRNA (PMID 35258167)
- LY96 results in increased susceptibility to [Oxygen deficiency co-treated with Blood Glucose deficiency] (PMID 28063877)
- Octreotide inhibits the reaction [[[Oxygen deficiency co-treated with Blood Glucose deficiency] co-treated with [Oxygen co-treated with Blood Glucose]] results in decreased expression of MAP1LC3B protein] (PMID 35307376)
- [[Oxygen deficiency co-treated with Blood Glucose deficiency] co-treated with [Oxygen co-treated with Blood Glucose]] results in decreased expression of MAP1LC3B protein (PMID 35307376)
- SIRT1 promotes the reaction [SNHG12 mRNA promotes the reaction [Octreotide inhibits the reaction [[[Oxygen deficiency co-treated with Blood Glucose deficiency] co-treated with [Oxygen co-treated with Blood Glucose]] results in decreased expression of MAP1LC3B protein]]] (PMID 35307376)
- SNHG12 mRNA promotes the reaction [Octreotide inhibits the reaction [[[Oxygen deficiency co-treated with Blood Glucose deficiency] co-treated with [Oxygen co-treated with Blood Glucose]] results in decreased expression of MAP1LC3B protein]] (PMID 35307376)
- YAP1 promotes the reaction [SNHG12 mRNA promotes the reaction [Octreotide inhibits the reaction [[[Oxygen deficiency co-treated with Blood Glucose deficiency] co-treated with [Oxygen co-treated with Blood Glucose]] results in decreased expression of MAP1LC3B protein]]] (PMID 35307376)
- epigallocatechin gallate inhibits the reaction [[Oxygen deficiency co-treated with Blood Glucose deficiency] results in increased phosphorylation of MAPK1 protein] (PMID 34740634)
- [Oxygen deficiency co-treated with Blood Glucose deficiency] results in increased phosphorylation of MAPK1 protein (PMID 34740634)
- epigallocatechin gallate inhibits the reaction [[Oxygen deficiency co-treated with Blood Glucose deficiency] results in increased phosphorylation of MAPK3 protein] (PMID 34740634)
- [Oxygen deficiency co-treated with Blood Glucose deficiency] results in increased phosphorylation of MAPK3 protein (PMID 34740634)
- [Oxygen deficiency co-treated with Blood Glucose deficiency] results in increased expression of MFF protein (PMID 23867156)
- [Blood Glucose deficiency co-treated with Oxygen deficiency] results in decreased expression of MFN2 protein (PMID 28477916)
- genipin inhibits the reaction [[Blood Glucose deficiency co-treated with Oxygen deficiency] results in decreased expression of MFN2 protein] (PMID 28477916)
- [Oxygen deficiency co-treated with Blood Glucose deficiency] results in decreased expression of MIR761 protein (PMID 23867156)
- [Oxygen deficiency co-treated with Blood Glucose deficiency] results in increased expression of MMP2 protein (PMID 22436003)
- N-(oxo-5,6-dihydrophenanthridin-2-yl)-N,N-dimethylacetamide hydrochloride inhibits the reaction [[Oxygen deficiency co-treated with Blood Glucose deficiency] results in increased expression of MMP9 protein] (PMID 18468597)
- [Oxygen deficiency co-treated with Blood Glucose deficiency] results in increased activity of MMP9 protein (PMID 16806698)
- [Oxygen deficiency co-treated with Blood Glucose deficiency] results in increased expression of MMP9 protein (PMID 18468597, 22436003)
- Quercetin inhibits the reaction [[Oxygen deficiency co-treated with Blood Glucose deficiency] results in increased activity of MMP9 protein] (PMID 16806698)
- [N-(oxo-5,6-dihydrophenanthridin-2-yl)-N,N-dimethylacetamide hydrochloride co-treated with [Oxygen deficiency co-treated with Blood Glucose deficiency]] results in increased expression of MT1 mRNA (PMID 19640911)
- MTNR1A gene mutant form affects the abundance of Blood Glucose (PMID 26824606)
- MTNR1B gene mutant form affects the abundance of Blood Glucose (PMID 26824606)
- [Blood Glucose deficiency co-treated with Oxygen deficiency] results in increased phosphorylation of MTOR protein (PMID 29560022)
- HU 308 inhibits the reaction [[Blood Glucose deficiency co-treated with Oxygen deficiency] results in increased phosphorylation of MTOR protein] (PMID 29560022)
- iodopravadoline inhibits the reaction [peoniflorin inhibits the reaction [[Blood Glucose deficiency co-treated with Oxygen deficiency] results in increased phosphorylation of MTOR protein]] (PMID 29560022)
- iodopravadoline promotes the reaction [[Blood Glucose deficiency co-treated with Oxygen deficiency] results in increased phosphorylation of MTOR protein] (PMID 29560022)
- MTOR gene mutant form results in increased abundance of Blood Glucose (PMID 29384525)
- peoniflorin inhibits the reaction [[Blood Glucose deficiency co-treated with Oxygen deficiency] results in increased phosphorylation of MTOR protein] (PMID 29560022)
- NFE2L2 gene mutant form promotes the reaction [[Oxygen deficiency co-treated with Blood Glucose deficiency] results in increased expression of MYH7 mRNA] (PMID 28373008)
- [Oxygen deficiency co-treated with Blood Glucose deficiency] results in increased expression of MYH7 mRNA (PMID 28373008)
- NFE2L2 gene mutant form promotes the reaction [[Oxygen deficiency co-treated with Blood Glucose deficiency] results in increased expression of NPPA mRNA] (PMID 28373008)
- NFE2L2 gene mutant form promotes the reaction [[Oxygen deficiency co-treated with Blood Glucose deficiency] results in increased expression of NPPB mRNA] (PMID 28373008)
- NFE2L2 gene mutant form results in increased susceptibility to [Oxygen deficiency co-treated with Blood Glucose deficiency] (PMID 28373008)
- [Blood Glucose deficiency co-treated with Oxygen deficiency] results in increased phosphorylation of NFKBIA protein (PMID 29560022)
- HU 308 inhibits the reaction [[Blood Glucose deficiency co-treated with Oxygen deficiency] results in increased phosphorylation of NFKBIA protein] (PMID 29560022)
- iodopravadoline inhibits the reaction [peoniflorin inhibits the reaction [[Blood Glucose deficiency co-treated with Oxygen deficiency] results in increased phosphorylation of NFKBIA protein]] (PMID 29560022)
- iodopravadoline promotes the reaction [[Blood Glucose deficiency co-treated with Oxygen deficiency] results in increased phosphorylation of NFKBIA protein] (PMID 29560022)
- peoniflorin inhibits the reaction [[Blood Glucose deficiency co-treated with Oxygen deficiency] results in increased phosphorylation of NFKBIA protein] (PMID 29560022)
- [Blood Glucose deficiency co-treated with Oxygen deficiency] results in increased expression of NOS2 protein (PMID 29560022)
- HU 308 inhibits the reaction [[Blood Glucose deficiency co-treated with Oxygen deficiency] results in increased expression of NOS2 protein] (PMID 29560022)
- iodopravadoline inhibits the reaction [peoniflorin inhibits the reaction [[Blood Glucose deficiency co-treated with Oxygen deficiency] results in increased expression of NOS2 protein]] (PMID 29560022)
- iodopravadoline promotes the reaction [[Blood Glucose deficiency co-treated with Oxygen deficiency] results in increased expression of NOS2 protein] (PMID 29560022)
- peoniflorin inhibits the reaction [[Blood Glucose deficiency co-treated with Oxygen deficiency] results in increased expression of NOS2 protein] (PMID 29560022)
- [Oxygen deficiency co-treated with Blood Glucose deficiency] results in increased expression of NPPA mRNA (PMID 28373008)
- [Oxygen deficiency co-treated with Blood Glucose deficiency] results in increased expression of NPPB mRNA (PMID 28373008)
- NR3C1 protein affects the abundance of Blood Glucose (PMID 15988691)
- NR3C1 protein affects the metabolism of and affects the abundance of Blood Glucose (PMID 15919808)
- [Blood Glucose deficiency co-treated with Oxygen deficiency] results in decreased expression of NRF1 protein (PMID 28477916)
